One subsystem of iCBG21FR (BioModels MODEL2102050001), a genome-scale metabolic model of Corynebacterium glutamicum ATCC 13032: 4 reactions and 4 genes.

reaction | equation | compartment | EC | gene rule | PMID
D-Amino acid dehydrogenase | H2O + FAD + D-Alanine => Pyruvate + Ammonium + FADH2 | cytosol | 1.4.99.1 | lcl_NC_006958_1_prot_WP_011015567_1_2880 | -
Dehydroshikimate dehydratase | 3-Dehydroshikimate => 3,4-Dihydroxybenzoate + H2O | cytosol | 4.2.1.118 | lcl_NC_006958_1_prot_WP_011013639_1_410 | -
Histidinol-phosphate transaminase | L-Glutamate + 3-(Imidazol-4-yl)-2-oxopropyl phosphate => 2-Oxoglutarate + L-Histidinol phosphate | cytosol | 2.6.1.9 | lcl_NC_006958_1_prot_WP_011013481_1_218 or lcl_NC_006958_1_prot_WP_011014880_1_1993 | -
Histidinol phosphate transaminase | L-Glutamate + 3-(Imidazol-4-yl)-2-oxopropyl phosphate <=> 2-Oxoglutarate + L-Histidinol phosphate | cytosol | 2.6.1.9 | lcl_NC_006958_1_prot_WP_011013481_1_218 | -

Subsystem: G cgb00360